PARP1: innate immunity interactions
Curated in InnateDB. Organism: Homo sapiens.

- AR physically interacts with PARP1 (physical interaction; PARP1 as Transcription factor). coimmunoprecipitation, epithelial cell, prostate cancer cell line, PMID 17011549
- CTNNB1 physically interacts with PARP1 (physical interaction). coimmunoprecipitation, epithelial cell, colorectal adenocarcinoma cell line, PMID 16230076
- CXCL1 interacts with PARP1 (physical association). chromatin immunoprecipitation assays, melanoma cell line, PMID 16799643; unspecified method, PMID 11112786
- Chek1 interacts with PARP1 (physical association). anti tag coimmunoprecipitation, epithelial cell, osteosarcoma cell line, PMID 24356582
- Cleavage reaction involving CASP3 and PARP1 (cleavage; PARP1 as enzyme, CASP3 as enzyme target). protease assay, embryonic kidney cell line, PMID 9875225
- Cleavage reaction involving CASP7 and PARP1 (cleavage; PARP1 as enzyme, CASP7 as enzyme target). protease assay, embryonic kidney cell line, PMID 9875225
- Cleavage reaction involving GZMB and PARP1 (protein cleavage; GZMB as enzyme, PARP1 as enzyme target). protease assay, lymphocyte, chronic myeloid leukemia cell, PMID 16798735; protease assay, T cell, T-cell acute lymphoblastic leukemia cell, PMID 12745270
- Cleavage reaction involving GZMM and PARP1 (protein cleavage; GZMM as enzyme, PARP1 as enzyme target). protease assay, PMID 16818775
- Complex of 3 interactors (cleavage reaction; CASP3 as enzyme, PARP1 as enzyme target). enzymatic study, PMID 9875225
- Complex of 3 interactors (cleavage reaction; CASP7 as enzyme, PARP1 as enzyme target). enzymatic study, PMID 9875225
- Complex of 3 interactors (physical association). anti tag coimmunoprecipitation, epithelial cell, embryonic kidney cell line, PMID 17148781
- MECOM interacts with PARP1 (physical association). anti bait coimmunoprecipitation, epithelial cell, ovary adenocarcinoma cell line, PMID 23858473
- PARP1 interacts with CDK2 (physical association). coimmunoprecipitation, embryonic stem cell line, PMID 21319273; affinity chromatography technology, PMID 21319273
- PARP1 interacts with IL12B (physical association; IL12B dna). chromatin immunoprecipitation assay, mononuclear cell, peripheral blood, PMID 28219892
- PARP1 interacts with RELA (physical association). coimmunoprecipitation, melanoma cell line, PMID 16799643; affinity chromatography technology, PMID 18280497; affinity chromatography technology, PMID 11590148